Multi-Compartmentalisation in the MAPK Signalling Pathway Contributes to the Emergence of Oscillatory Behaviour and to Ultrasensitivity
Multi-Compartmentalisation in the MAPK Signalling Pathway Contributes to the Emergence of Oscillatory Behaviour and to Ultrasensitivity. Aban Shuaib, et al. PLoS One. 2016;11(5):e0156139. PMC4887093, F1

The MAPK pathway is composed of three levels. The signal is transduced through phosphorylation events where mitogen activated protein kinase kinase kinase (MAP3K, also known as MAPKKK) phosphorylates mitogen activated protein kinase kinase (MAP2K, also known as MAPKK) leading to its activation and thus the phosphorylation and activation of the mitogen activated protein kinase (MAPK). Active MAPK phosphorylates protein targets in the cytoplasm and the nucleus. For mediating nuclear events MAPK translocates to the nucleus where it phosphorylates many proteins, which control gene expression.

Possible Homo sapiens genes, matched automatically to the figure's text: MAP2K7, MAP2K4, MAP3K3, MAP2K6, TAOK2, MAPK14, TAOK3, MAP3K20, TAOK1, MAP3K8, ARAF, MAP3K15, MAP3K1, MAP3K12, MAP3K19, MAP2K3, MAP2K5, MAP2K1, MAP2K2, MAP3K9, MAP3K10, MAP3K11, MAP3K2, RAF1, BRAF, MAP3K7, MAPK13, MAPK12, MAP3K21, MAP3K14, MAP3K4, MAP3K5, MAPK11, MAPK1, MAPK3, MAPK8, MAP3K13, MAPK9, MAPK10, MAP3K6, WDTC1
